GMP biosynthesis in Rhodopseudomonas palustris (strain BisB18)

Class: Purine metabolism

Sub-pathway: GMP from XMP (L-Gln route)
Step 1 of 1: GMP synthase [glutamine-hydrolyzing], gene guaA (RPC_3063), UniProt Q212S9, EC 6.3.5.2
  XMP + L-glutamine + ATP + H2O = GMP + L-glutamate + AMP + diphosphate + 2 H(+) [RHEA:11680]
  Function: Catalyzes the synthesis of GMP from XMP.
  Evidence for the pathway: by sequence model
